Methapyrilene
KEGG compound C11114

## Properties
* Formula: C14H19N3S
* Exact mass: 261.1300
* Mol weight: 261.39

## Classification
* Anatomical Therapeutic Chemical (ATC) classification > R RESPIRATORY SYSTEM > R06 ANTIHISTAMINES FOR SYSTEMIC USE > R06A ANTIHISTAMINES FOR SYSTEMIC USE > R06AC Substituted ethylene diamines > R06AC05 Methapyrilene

## Comment
* ATC code: R06AC05

## Cross-references
* CAS: 91-80-5
* PubChem: 13296
* ChEBI: 6820
* NIKKAJI: J4.348F
